UDP-N-glycolylmuramate (cpd16059) in ModelSEED biochemistry

formula C20H28N3O20P2, charge -3, mass 692.0

BiGG ugmr

Formed in:
- NADPH + O2 + H+ + UDP-MurNAc <=> H2O + NADP + UDP-N-glycolylmuramate (rxn10761)
Consumed in:
- ATP + L-Alanine + UDP-N-glycolylmuramate <=> ADP + Phosphate + H+ + UDP-N-glycolylmuramoyl-L-alanine (rxn10780)